MNXR106087: Resistance-Nodulation-Cell Division (RND)

Reaction: hydrogencarbonate (MNXM1094693) [side 1] + Glutathionyl-leuc4 (MNXM162246) [side 1] + Sulfochenodeoxycholate (MNXM163000) [side 2] = hydrogencarbonate (MNXM1094693) [side 2] + Glutathionyl-leuc4 (MNXM162246) [side 2] + Sulfochenodeoxycholate (MNXM163000) [side 1]
Mass and charge balanced. Transport between compartments.
EC numbers: 2.A.60.1.14

The same reaction in each source database:
- BiGG r2190 (Resistance-Nodulation-Cell Division (RND)): Bicarbonate [extracellular] + Glutathionyl-leuc4 [extracellular] + Sulfochenodeoxycholate [cytosol] = Bicarbonate [cytosol] + Glutathionyl-leuc4 [cytosol] + Sulfochenodeoxycholate [extracellular]
